Class: enzyme

Ligands:
- Approved drug: binimetinib (allosteric modulator, negative; pIC50 7.9; human)
- Approved drug: cobimetinib (allosteric modulator, negative, selective; pIC50 9.1; human; PMID 24900486)
- Approved drug: selumetinib (allosteric modulator, negative; pIC50 7.8-7.9; human; PMID 17332304, 17237274)
- Approved drug: avutometinib (inhibitor, inhibition; pIC50 6.8; human; PMID 24900832)
- Approved drug: mirdametinib (inhibitor, inhibition; pIC50 8.1; human; PMID 23474388)
- Approved drug: trametinib (inhibitor, inhibition; pIC50 9.0-9.1; human; PMID 21245089, 21523318)
- CI-1040 (allosteric modulator, negative; pKd 6.9; human; PMID 22037378)
- CI-1040 (allosteric modulator, negative; pIC50 6.5; rabbit; PMID 10998351)
- TAK-733 (allosteric modulator, inhibition, selective; pIC50 8.5; human; PMID 21310613)
- compound 3 [PMID: 31804822] (allosteric modulator, negative; pIC50 7.0; human; PMID 31804822)
- refametinib (allosteric modulator, negative; pIC50 7.7; human; PMID 19706763)
- BI-847325 (inhibitor, inhibition; pIC50 7.6; human; PMID 27496137)
- CH4987655 (inhibitor, inhibition; pIC50 8.3; human; PMID 21316218)
- E6201 (inhibitor, inhibition; pIC50 8.3; human; PMID 19684251)
- GDC-0623 (inhibitor, inhibition; pKi 9.0; human; PMID 23934108)
- MAP855 (inhibitor, inhibition; pIC50 8.3; human; PMID 35195996)
- MEK inhibitor I (inhibitor, inhibition; pIC50 7.9; human; PMID 15006386)
- MEK inhibitor II (inhibitor, inhibition; pIC50 6.4; human; PMID 18077363)
- MS432 (inhibitor, inhibition; pIC50 5.8; human; PMID 31730343)
- nedometinib (inhibitor, inhibition; pIC50 6.6; human)
- nuvrumetinib (inhibitor, inhibition; pIC50 7.7; human; PMID 28011205)
- zapnometinib (inhibitor, inhibition; pIC50 8.2; human; PMID 19019675)

Target: mitogen-activated protein kinase kinase 1
Family: STE7 family
Genes: human MAP2K1; mouse Map2k1; rat Map2k1